Curated chemical-gene interactions, Comparative Toxicogenomics Database
Organism: Mus musculus

Effects on cell and tissue processes:
- the compound promotes the reaction [INS protein results in increased establishment of protein localization to plasma membrane], in 3T3-L1 Cells (PMID 30591588)
- the compound promotes the reaction [[INS protein results in increased establishment of protein localization to plasma membrane] which affects the localization of SLC2A4 protein], in 3T3-L1 Cells (PMID 30591588)

Compound: Methylprednisolone Acetate (MeSH D000077555)
